Glyoxylate cycle in Geobacillus kaustophilus (strain HTA426)

Class: Carbohydrate metabolism

Sub-pathway: (S)-malate from isocitrate
Step 2 of 2: Malate synthase G, gene glcB (GK1533), UniProt Q5KZR8, EC 2.3.3.9
  glyoxylate + acetyl-CoA + H2O = (S)-malate + CoA + H(+) [RHEA:18181]
  Cofactors: Mg(2+)
  Location: Cytoplasm
  Evidence for the pathway: by sequence model
